Reaction: caffeoyl-CoA:putrescine N-(3,4-dihydroxycinnamoyl)transferase
KEGG reaction R01944

Equation
Caffeoyl-CoA + Putrescine <=> CoA + N-Caffeoylputrescine

Compounds
- CoA (C00010, C21H36N7O16P3S)
- Putrescine (C00134, C4H12N2)
- Caffeoyl-CoA (C00323, C30H42N7O19P3S)
- N-Caffeoylputrescine (C03002, C13H18N2O3)

Substrate-product pairs
- CoA / Caffeoyl-CoA (RC00004)
- Putrescine / N-Caffeoylputrescine (RC00096)

Enzymes
- putrescine N-hydroxycinnamoyltransferase (EC 2.3.1.138)

Cross-references
- RHEA: 12439
